Thymus
Organism: Homo sapiens
Source: Vesiclepedia, tissue

Members (1827):
- 2, A2M, AACS, AARS1, ABCE1, ABCF1, ABCF2, ABCF3, ABHD14B, ABI1, ABI3, ABRAXAS2, ACACA, ACAP1, ACBD3, ACLY, ACO1, ACO2, ACOT7, ACP1, ACSL1, ACSL4, ACTBL2, ACTC1, ACTL6A, ACTN1, ACTR1A, ACTR1B, ACTR2, ACTR3, ACTR5, ADA, ADAM10, ADAR, ADD1, ADGRE5, ADH5, ADK, ADRM1, ADSL, AFG2A, AFG2B, AHCY, AHCYL1, AHCYL2, AHNAK, AIMP1, AIMP2, AKAP12, AKR1B1
- AKR1C3, AKR7A2, ALCAM, ALDH16A1, ALDH1A1, ALDH7A1, ALDH9A1, ALDOA, ALDOC, ALKBH5, ANAPC7, ANKFY1, ANKRD44, ANP32E, ANPEP, ANXA1, ANXA11, ANXA2, ANXA3, ANXA4, ANXA5, ANXA6, ANXA7, AP1B1, AP1G1, AP1M1, AP2A1, AP2A2, AP2B1, AP2M1, AP2S1, AP3B1, AP5Z1, APAF1, APBB1IP, APOA1, APOBEC3C, APOE, APOH, APOL2, APRT, AQR, ARAF, ARCN1, ARF3, ARF4, ARF5, ARF6, ARHGAP15, ARHGAP26
- ARHGAP45, ARHGAP9, ARHGDIA, ARHGDIB, ARHGEF1, ARHGEF2, ARHGEF6, ARL1, ARL3, ARL6IP5, ARL8A, ARL8B, ARMC6, ARMC8, ARPC1B, ARPC2, ARPC3, ARPC4, ARPC5, ARPC5L, ARPP19, ASCC3, ASH1L, ASMTL, ASPN, ATG3, ATG7, ATIC, ATL2, ATL3, ATP10D, ATP1A1, ATP1A4, ATP1B1, ATP1B3, ATP2A3, ATP2B4, ATP2C1, ATP5F1A, ATP6AP2, ATP6V0D1, ATP6V1A, ATP6V1B2, ATP6V1E1, ATP6V1G1, ATP6V1H, ATXN10, B2M, BABAM1, BABAM2
- BANF1, BASP1, BCAP31, BCAS2, BDH2, BLM, BLVRA, BLVRB, BOLA2, BRAT1, BRK1, BSG, BST2, BTAF1, BTK, BUB3, BZW1, C11orf54, C16orf54, C17orf75, C3, C4A, C4B, CAD, CALM1, CALM2, CALM3, CALML3, CALML5, CALR, CAMK2D, CAMK2G, CAMK4, CAND1, CANX, CAP1, CAPG, CAPN1, CAPN2, CAPNS1, CAPZA1, CAPZA2, CAPZB, CARHSP1, CARMIL2, CASP3, CASP6, CAT, CBR1, CBR3
- CBX1, CBX3, CBX5, CCAR2, CCDC22, CCDC93, CCT2, CCT3, CCT4, CCT5, CCT6A, CCT7, CCT8, CD163, CD1A, CD1B, CD1C, CD2, CD200, CD209, CD247, CD2BP2, CD38, CD3D, CD3E, CD3G, CD4, CD44, CD47, CD48, CD5, CD6, CD63, CD74, CD81, CD82, CD8A, CD8B, CD9, CD99, CDC23, CDC37, CDC42, CDC5L, CDK1, CDK11B, CDK18, CDK2, CDK5, CDK9
- CELF1, CELF2, CENPV, CFL1, CFL2, CHD1L, CHD4, CHMP4B, CHMP6, CHP1, CHTF18, CHUK, CIP2A, CLC, CLDN1, CLIC1, CLIC2, CLINT1, CLNS1A, CLTA, CLTB, CLTC, CLU, CLUH, CMPK2, CMTR1, CNDP2, CNOT1, CNOT11, CNOT7, CNOT9, CNP, COASY, COG1, COG2, COG3, COG4, COG5, COG6, COG7, COL12A1, COL14A1, COL1A1, COL7A1, COLEC12, COMMD3, COMT, COPA, COPB1, COPB2
- COPE, COPG1, COPG2, COPS4, COPS5, COPZ1, CORO1A, CORO7, CP, CPNE1, CPNE3, CPSF1, CPSF3, CPSF7, CPVL, CRLF3, CRNKL1, CRNN, CROCC, CRYAA, CRYAB, CRYZ, CSDE1, CSE1L, CSK, CSMD2, CSNK2A1, CSNK2A2, CSNK2B, CSRP2, CSTB, CSTF3, CTBP1, CTNNA1, CTNNA2, CTNND1, CTPS1, CTPS2, CTR9, CTSB, CTSD, CTSG, CTSV, CUL3, CUL4A, CYB5R1, CYB5R3, CYBB, CYFIP1, CYFIP2
- CYRIA, CYRIB, DAD1, DARS1, DBN1, DBNL, DCAF7, DCK, DCTN1, DCTN2, DCTN3, DDAH2, DDB1, DDOST, DDX1, DDX17, DDX19A, DDX19B, DDX21, DDX39A, DDX39B, DDX3X, DDX4, DDX46, DDX49, DDX5, DDX50, DDX6, DDX60, DECR1, DEF6, DEK, DERA, DGKA, DHFR, DHRS1, DHX15, DHX16, DHX30, DHX9, DIMT1, DIP2B, DIS3, DLG1, DMAP1, DNAAF5, DNAH7, DNAJA1, DNAJA2, DNAJB1
- DNAJB6, DNAJC13, DNAJC7, DNM1L, DNM2, DNPEP, DNTT, DOCK1, DOCK10, DOCK11, DOCK2, DOCK5, DOCK8, DOK2, DPP4, DPYSL2, DPYSL3, DRG2, DSP, DSTN, DUS3L, DYNC1H1, DYNC1I2, DYNC1LI1, DYNC1LI2, DYNLL1, DYNLRB1, DYNLT1, ECPAS, EDC4, EEF1A1, EEF1B2, EEF1D, EEF1E1, EEF1G, EEF2, EEFSEC, EFCAB5, EFL1, EFTUD2, EGFR, EHD1, EHD2, EHD4, EIF2AK2, EIF2B1, EIF2B2, EIF2B3, EIF2B4, EIF2B5
- EIF2D, EIF2S1, EIF2S3, EIF3A, EIF3B, EIF3C, EIF3D, EIF3E, EIF3F, EIF3H, EIF3I, EIF3K, EIF3L, EIF3M, EIF4A1, EIF4A2, EIF4A3, EIF4E, EIF6, EIPR1, ELANE, ELAVL1, ELMO1, ELMO2, ELP1, ELP2, ELP3, EMG1, EML3, EML4, ENO1, ENPEP, ENPP3, EPB41, EPB41L2, EPB41L3, EPCAM, EPHX1, EPHX2, EPRS1, EPS15, EPX, ERAP1, ERBIN, ERCC2, ERP29, ESD, ESYT1, ETFA, ETHE1
- EVL, EXOC1, EXOC2, EXOC3, EXOC3L4, EXOC4, EXOC5, EXOC6, EXOC7, EXOC8, EXOSC3, EXOSC4, EXOSC5, EXOSC6, EXOSC7, EZR, F11R, F13A1, FABP5, FAHD2A, FAM120A, FAM91A1, FAM98B, FANCI, FARSA, FARSB, FAS, FASN, FBL, FBLN2, FBXL12, FBXL8, FBXO2, FBXO22, FBXO45, FBXO6, FCSK, FDPS, FEN1, FERMT3, FES, FGA, FGB, FGD2, FGG, FHL1, FKBP1A, FKBP4, FKBP5, FLII
- FLNA, FLNB, FLOT1, FLOT2, FMNL1, FMNL2, FN1, FN3KRP, FPGT, FRMPD3, FSCN1, FTH1, FTL, FUBP3, FXR1, FXYD2, FYB1, FYN, G6PD, GAK, GALE, GALK1, GALNT2, GALNT7, GANAB, GARS1, GART, GBP1, GCLM, GCN1, GDI1, GDI2, GEMIN2, GEMIN4, GEMIN5, GET3, GET4, GFPT1, GFUS, GGT1, GID8, GIMAP4, GIMAP8, GLB1, GLG1, GLIPR2, GLMN, GLRX, GLYR1, GMDS
- GMFG, GMPPA, GMPPB, GMPS, GNA11, GNA13, GNA15, GNAI1, GNAI2, GNAI3, GNAQ, GNAS, GNAT1, GNB1, GNB1L, GNB4, GNE, GNG10, GNG12, GNG2, GNG5, GOLGA2, GOLPH3, GORASP2, GOSR1, GPI, GPR107, GPS1, GPX1, GPX4, GRB2, GRHPR, GRK2, GRK5, GRWD1, GSDMD, GSK3A, GSK3B, GSN, GSPT2, GSR, GSTM3, GSTM5, GSTO1, GSTP1, GTF2B, GTF2I, GTF3C5, GTPBP1, GYS1
- H1-0, H1-1, H1-10, H1-2, H1-3, H1-4, H1-5, H2AC18, H2AC21, H2AC4, H2AX, H2AZ1, H2BC1, H2BC14, H2BC5, H3C11, H4C4, HAS1, HAT1, HBA2, HBB, HBG1, HBG2, HBS1L, HCFC1, HCK, HDAC1, HDAC2, HDAC6, HDLBP, HEBP2, HECTD3, HELLS, HLA-A, HLA-B, HLA-DPB1, HLA-DQB1, HLA-DRA, HLA-DRB1, HLA-DRB3, HLA-DRB5, HMOX2, HNRNPA0, HNRNPA1, HNRNPA2B1, HNRNPA3, HNRNPC, HNRNPD, HNRNPDL, HNRNPF
- HNRNPH1, HNRNPH2, HNRNPH3, HNRNPK, HNRNPL, HNRNPM, HNRNPR, HNRNPU, HNRNPUL1, HNRNPUL2, HP, HP1BP3, HPCAL1, HPS6, HPX, HSP90AA1, HSP90AB1, HSP90B1, HSPA12A, HSPA12B, HSPA1A, HSPA1B, HSPA2, HSPA4, HSPA4L, HSPA5, HSPA8, HSPB1, HSPH1, HTATIP2, HTT, HYOU1, IARS1, ICAM1, ICAM3, IDNK, IFI16, IFIT1, IFIT3, IFIT5, IFITM3, IFT46, IGF2BP3, IGF2R, IGLL5, IGSF8, IKBKB, IKBKG, IL4I1, ILF2
- ILF3, ILK, ILKAP, IMP3, IMPDH1, IMPDH2, INPP1, INPP4A, INPP5B, INPP5D, INTS1, INTS11, IPO5, IPO8, IQGAP1, IQGAP2, IRAK1BP1, ISY1, ITCH, ITGA2, ITGA4, ITGA5, ITGA6, ITGAL, ITGAM, ITGAV, ITGAX, ITGB1, ITGB2, ITK, ITPA, JAK1, JAK3, JCHAIN, JUP, KARS1, KBTBD11, KCNAB2, KCTD12, KDM1A, KDM6B, KHSRP, KIF13B, KIF15, KIF1B, KIF2A, KIF3B, KIF5B, KIFC1, KLC1
- KLC4, KPNA1, KPNA4, KPNA6, KPNB1, KRAS, KRIT1, KRR1, LAMA5, LAMP1, LAMP2, LAMTOR4, LANCL1, LAP3, LARP7, LARS1, LAS1L, LAT, LCK, LCMT1, LCP1, LDHA, LDHB, LGALS1, LGALS3BP, LGALS7B, LGALS9B, LIG3, LIME1, LIMS1, LIN7C, LMAN1, LMAN2, LNPEP, LPIN3, LRBA, LRP1, LRRC47, LRRC57, LRRFIP1, LSM2, LSM6, LTF, LTN1, LY75, LYN, LYPLA1, LYPLA2, LYPLAL1, M6PR
- MACROH2A1, MACROH2A2, MAGOHB, MALT1, MAN2A1, MAP1S, MAP2K1, MAP2K2, MAP2K3, MAP2K4, MAP2K6, MAP2K7, MAP4K4, MAPK1, MAPK3, MAPKAPK2, MARCKS, MARCKSL1, MARS1, MAT2A, MAT2B, MATR3, MBNL1, MCM2, MCM3, MCM4, MCM5, MCM6, MCM7, MDH1, MDN1, MECP2, MED20, MED23, MEMO1, MEN1, METTL13, METTL16, MGMT, MICAL1, MLF2, MLH1, MLST8, MME, MMS19, MNDA, MOB1B, MOB2, MOCS3, MON2
- MORC3, MOV10, MPO, MPP1, MPST, MRE11, MROH1, MS4A1, MSH2, MSH3, MSH6, MSI2, MSN, MTA2, MTA3, MTHFD1, MTHFD1L, MTOR, MTREX, MVP, MX1, MX2, MYADM, MYBBP1A, MYCBP2, MYD88, MYH10, MYH14, MYH7, MYH9, MYL12B, MYL6, MYO18A, MYO1B, MYO1C, MYO1D, MYO1E, MYO1F, MYO1G, MYO6, MYO9B, NAA10, NAA15, NAA16, NAA50, NACA, NAE1, NAGK, NAMPT, NANS
- NAP1L1, NAP1L4, NAPA, NAPG, NARS1, NAT10, NAXD, NBEAL2, NCAPD2, NCAPG, NCAPG2, NCBP1, NCBP2, NCF2, NCF4, NCKAP1, NCKAP1L, NCL, NCSTN, NDRG1, NEDD1, NEK7, NEK9, NELFCD, NF1, NFIA, NGLY1, NHERF1, NHLRC2, NIBAN1, NIBAN2, NIT1, NIT2, NMD3, NME1, NMRAL1, NMT1, NOL9, NONO, NOP10, NOP2, NOP56, NOP9, NPEPPS, NPM1, NPM3, NR3C1, NRAS, NSF, NSMCE3
- NSUN2, NT5E, NTMT1, NTPCR, NUB1, NUBP2, NUCB1, NUDT16L1, NUDT4, NUMA1, NUP160, NUP93, NXF1, OARD1, OAS2, OAS3, OCRL, OGT, OSGEP, OSTF1, OTUB1, OXSR1, P4HB, PA2G4, PABPC1, PADI2, PAF1, PAFAH1B1, PAFAH1B2, PAFAH1B3, PAICS, PANK2, PANK4, PAPSS1, PAPSS2, PARK7, PARP1, PARP10, PARP12, PARP14, PARP4, PARP9, PARVG, PBRM1, PCBP1, PCBP2, PCIF1, PCNA, PCYT2, PDCD10
- PDCD4, PDCD6IP, PDE12, PDIA3, PDIA4, PDIA6, PDS5A, PDS5B, PDXK, PEBP1, PECAM1, PEF1, PELO, PELP1, PEX3, PFKFB2, PFKL, PFKM, PFKP, PFN1, PFN2, PGAM1, PGD, PGK1, PGK2, PGLS, PGRMC1, PGRMC2, PHB2, PHGDH, PHKA1, PHKA2, PHKB, PI4KA, PICALM, PIK3C2A, PIK3C2B, PIK3C3, PIK3CB, PIK3R1, PIK3R4, PIP4K2A, PIP4K2B, PITHD1, PKM, PLAA, PLCD1, PLCG1, PLCL1, PLEC
- PLEK2, PLEKHF1, PLEKHF2, PLEKHG4B, PLEKHO2, PLP2, PLXND1, PMM2, PMVK, PNKP, POLB, POLD1, POLD2, POLR1C, POLR2A, POLR2B, POLR2C, POLR2E, POLR2H, POLR2L, POLR3A, POLR3B, POLR3C, POLRMT, POTEE, POU2F2, PPA1, PPA2, PPAT, PPIA, PPIB, PPIE, PPIH, PPIP5K2, PPP1CA, PPP1CB, PPP1CC, PPP2CA, PPP2CB, PPP2R1A, PPP2R1B, PPP2R2A, PPP2R2B, PPP2R2D, PPP2R5E, PPP6R1, PRDX1, PRDX2, PRDX6, PREP
- PRKAA1, PRKACA, PRKACB, PRKAG1, PRKAR1A, PRKAR2A, PRKD2, PRKDC, PRKRA, PRMT1, PRMT5, PRPF19, PRPF4, PRPF6, PRPF8, PRPH2, PRPS1, PRPS2, PRPSAP1, PRPSAP2, PRSS16, PRSS3, PRXL2A, PSIP1, PSMA1, PSMA2, PSMA3, PSMA4, PSMA5, PSMA6, PSMA7, PSMB1, PSMB10, PSMB11, PSMB2, PSMB3, PSMB4, PSMB5, PSMB6, PSMB7, PSMB8, PSMB9, PSMC1, PSMC2, PSMC3, PSMC4, PSMC5, PSMC6, PSMD1, PSMD10
- PSMD11, PSMD12, PSMD13, PSMD14, PSMD2, PSMD3, PSMD4, PSMD5, PSMD6, PSMD7, PSMD8, PSMD9, PSME1, PSME2, PSME3, PSME4, PSMG1, PSMG2, PTBP1, PTBP3, PTGES3, PTGFRN, PTGR1, PTK2B, PTK7, PTMA, PTPN1, PTPN2, PTPN6, PTPN7, PTPN9, PTPRA, PTPRC, PTPRCAP, PURA, PURB, PYCR3, PYGB, PYGM, QARS1, QDPR, QNG1, QTRT1, RAB10, RAB11B, RAB11FIP1, RAB13, RAB14, RAB18, RAB1A
- RAB1B, RAB21, RAB22A, RAB23, RAB25, RAB27A, RAB29, RAB2A, RAB32, RAB34, RAB35, RAB37, RAB3C, RAB4B, RAB5A, RAB5B, RAB5C, RAB6A, RAB6C, RAB7A, RAB8A, RAB8B, RAB9A, RAC1, RAC2, RACK1, RAD23B, RAD50, RAF1, RALA, RALB, RALY, RAN, RANBP1, RANBP10, RANBP9, RANGAP1, RAP1A, RAP1B, RAP2A, RAP2B, RAP2C, RARS1, RASA2, RASA3, RASAL3, RASSF2, RBBP4, RBBP7, RBM14
- RBM22, RBM39, RBM4, RBX1, RCC1, RCC2, RCL1, RDH14, RDX, RECQL, REEP5, RER1, RFC2, RFC3, RFC4, RFC5, RFTN1, RGS10, RHEB, RHOC, RHOG, RIC8A, RIGI, RIMOC1, RNASEH2A, RNF20, RNF213, RNF40, RNGTT, RNH1, RO60, ROCK1, ROCK2, ROGDI, RP2, RPA1, RPA2, RPIA, RPL10, RPL10A, RPL11, RPL12, RPL13, RPL13A, RPL14, RPL15, RPL17, RPL18, RPL18A, RPL19
- RPL21, RPL22, RPL23, RPL24, RPL27, RPL27A, RPL28, RPL3, RPL30, RPL31, RPL32, RPL34, RPL35A, RPL36, RPL4, RPL5, RPL6, RPL7, RPL7A, RPL8, RPL9P8, RPLP0, RPLP1, RPLP2, RPN1, RPN2, RPP30, RPS10, RPS11, RPS13, RPS14, RPS15A, RPS16, RPS17, RPS18, RPS2, RPS20, RPS21, RPS23, RPS24, RPS25, RPS26, RPS27, RPS27L, RPS28, RPS3, RPS3A, RPS4X, RPS5, RPS6
- RPS6KA1, RPS6KA3, RPS6KA4, RPS6KA5, RPS7, RPS8, RPS9, RPSA, RPTOR, RRAGB, RRAGD, RRAS, RRAS2, RRM1, RSL1D1, RSU1, RTCB, RTN3, RTN4, RTRAF, RUVBL1, RUVBL2, S100A11, S100A14, S100A16, S100A6, SAMD9, SAMD9L, SAMHD1, SAP18, SAR1A, SARS1, SART3, SATB1, SBF1, SCAMP1, SCAMP2, SCAMP3, SCAMP4, SCARB2, SCFD1, SCRIB, SDCBP, SEC13, SEC22B, SEC23A, SEC23B, SEC24B, SEH1L, SEPTIN1
- SEPTIN10, SEPTIN11, SEPTIN2, SEPTIN5, SEPTIN6, SEPTIN7, SEPTIN9, SERPINA1, SERPINA3, SERPINB1, SERPINC1, SERPINH1, SF3A1, SF3A3, SF3B1, SF3B2, SF3B3, SF3B6, SFN, SFPQ, SGTA, SH2D1A, SH3BGRL, SH3BGRL3, SHMT1, SHMT2, SHROOM1, SIGIRR, SIGLEC1, SIT1, SKAP1, SKIC2, SKIC3, SKIC8, SKP1, SLAMF1, SLC1A4, SLC25A11, SLC25A31, SLC29A1, SLC34A1, SLC3A2, SLC44A1, SLC44A2, SLFN11, SLFN5, SMAD2, SMARCA4, SMARCA5, SMARCB1
- SMARCC1, SMARCC2, SMARCD1, SMARCD2, SMARCE1, SMC1A, SMC2, SMC3, SMC4, SMCHD1, SMN1, SMU1, SNAP23, SNAP29, SND1, SNRNP200, SNRNP40, SNRNP70, SNRPA1, SNRPB, SNRPB2, SNRPD3, SNRPE, SNRPF, SNU13, SNX1, SNX17, SNX2, SNX27, SNX5, SNX6, SOD1, SON, SPG11, SPG21, SPN, SPR, SPTAN1, SPTBN1, SQSTM1, SRI, SRM, SRP14, SRP54, SRP68, SRP72, SRRT, SRSF1, SRSF3, SRSF7
- SRSF9, SSRP1, ST13, STARD9, STAT1, STAT2, STAT3, STAT5A, STAT6, STK17B, STK38L, STK39, STK4, STMN1, STOM, STRAP, STUB1, STX10, STX12, STX4, STX6, STX7, STXBP2, STXBP3, SUB1, SUGT1, SULT1A1, SUPT16H, SWAP70, SYK, SYMPK, SYNCRIP, SYNE2, SYNGR2, SYNRG, SYPL1, SYTL1, TAGLN2, TALDO1, TAOK3, TAP1, TAPBP, TARBP1, TARDBP, TARS1, TARS3, TBC1D1, TBC1D24, TBCB, TBCD
- TBCE, TBK1, TBL1XR1, TCAF1, TCP1, TELO2, TEP1, TEX10, TF, TFRC, TGFBI, TGFBRAP1, TGM2, TGOLN2, THEMIS, THEMIS2, THNSL2, THOC1, THOC2, THOC6, THOC7, THY1, THYN1, TIAL1, TKT, TLN1, TMED10, TMED2, TMED4, TMED7, TMED9, TMEM109, TMF1, TMX1, TNFAIP2, TNPO1, TNPO2, TOMM34, TOP1, TOP2A, TOP2B, TP53RK, TPI1, TPM3, TPP1, TPP2, TRADD, TRAF1, TRAPPC10, TRAPPC11
- TRAPPC12, TRAPPC13, TRAPPC3, TRAPPC4, TRAPPC5, TRAPPC8, TRAPPC9, TRAT1, TRIM16, TRIM21, TRIM25, TRIM28, TRIM38, TRIM56, TRIM65, TRIP13, TRMT112, TRMT1L, TRMT61A, TRRAP, TRUB1, TSR1, TTC21B, TTC27, TTC7A, TTI1, TTI2, TTLL12, TUBA1A, TUBA1C, TUBA4A, TUBAL3, TUBB, TUBB2A, TUBB2B, TUBB3, TUBB4A, TUBB4B, TUBB6, TUBB8, TUBG1, TUBGCP2, TUBGCP3, TUBGCP4, TWF1, TXN, TXNL1, TYMP, U2AF1, UAP1L1
- UBA1, UBA2, UBA6, UBA7, UBASH3B, UBC, UBE2M, UBE3B, UBE3C, UBE4A, UBE4B, UBQLN2, UBQLN4, UBR4, UBXN1, UCHL5, UFL1, UGDH, UGP2, UHRF1, UMPS, UNC119B, UNC13C, UNC45A, UPF1, USO1, USP11, USP15, USP24, USP39, USP4, USP49, USP5, USP7, USP9X, UTS2, VAC14, VAMP2, VAMP3, VAMP7, VAMP8, VAPA, VAPB, VARS1, VASP, VAT1, VAV1, VCL, VCP, VCPIP1
- VDAC1, VIM, VPS11, VPS16, VPS18, VPS26A, VPS26C, VPS28, VPS29, VPS33A, VPS33B, VPS35, VPS35L, VPS37B, VPS39, VPS41, VPS45, VPS4A, VPS4B, VPS51, VPS52, VPS53, VPS8, VRK1, VTA1, VTI1A, VTI1B, VTN, VWF, WARS1, WASF2, WASHC4, WASHC5, WDFY1, WDFY4, WDR1, WDR11, WDR18, WDR26, WDR37, WDR44, WDR5, WDR7, WDR70, WDR77, WDR82, WDTC1, WRNIP1, XAB2, XPNPEP1
- XPO1, XPO4, XPO5, XPO6, XPO7, XPOT, XRCC5, XRCC6, XYLB, YARS1, YBX1, YES1, YWHAB, YWHAE, YWHAG, YWHAH, YWHAQ, YWHAZ, ZAP70, ZC3HAV1, ZC3HAV1L, ZC4H2, ZKSCAN5, ZNF185, ZNF326, ZW10, ZZEF1